MNXR123976: reaction in the MetaNetX namespace

Reaction: H(+) (MNXM1) [side 1] + ADP (MNXM40333) [side 1] + Fe(III)-coprogen (MNXM726880) [side 1] + phosphate (MNXM9) [side 1] = ATP (MNXM3) [side 1] + Fe(III)-coprogen (MNXM726880) [side 2] + H2O (WATER) [side 1]
Mass and charge balanced. Transport between compartments.
Compounds:
- H(+) (MNXM1; mnx:PROTON), H, charge 1, SMILES [H+]
- ADP (MNXM40333; chebi:456216), C10H12N5O10P2, charge -3, SMILES NC1=NC=NC2=C1N=CN2[C@@H]1O[C@H](COP(=O)([O-])OP(=O)([O-])[O-])[C@@H](O)[C@H]1O
- Fe(III)-coprogen (MNXM726880; chebi:83101), C35H53FeN6O13, charge 0, SMILES CC(=O)N[C@@H](CCCN([O-])C(=O)/C=C(\C)CCO)C(=O)OCC/C(C)=C/C(=O)N([O-])CCC[C@@H]1NC(=O)[C@H](CCCN([O-])C(=O)/C=C(\C)CCO)NC1=O.[Fe+3]
- phosphate (MNXM9; chebi:43474), HO4P, charge -2, SMILES [H]OP(=O)([O-])[O-]
- ATP (MNXM3; chebi:30616), C10H12N5O13P3, charge -4, SMILES NC1=NC=NC2=C1N=CN2[C@@H]1O[C@H](COP(=O)([O-])OP(=O)([O-])OP(=O)([O-])[O-])[C@@H](O)[C@H]1O
- H2O (WATER; mnx:WATER), H2O, charge 0, SMILES [H]O[H]

The same reaction in each source database:
- MetaCyc TRANS-RXN-297: iron(III)-coprogen [outside] + ATP [inside] + H2O [inside] => iron(III)-coprogen [inside] + ADP [inside] + phosphate [inside] + H+ [inside]
